Reaction: H2O + N-Acetyl-Ala-Lys-p-nitrophenylalanyl-amide <-> p-Nitrophenylalanylamide + N-Acetyl-Ala-Lys (SABIO-RK)

Penicillium janthinellum: penicillopepsin (EC 3.4.23.20).
  H2O + N-Acetyl-Ala-Lys-p-nitrophenylalanyl-amide => N-Acetyl-Ala-Lys + p-Nitrophenylalanylamide; rate law Michaelis-Menten; recombinant; pH 5, 24.95 °C; kcat 0.003 s^-1, concentration(unknown compound) 0.0005 to 0.3 mg/ml, Km(N-Acetyl-Ala-Lys-p-nitrophenylalanyl-amide) 0.0004 M
Penicillium janthinellum: penicillopepsin (EC 3.4.23.20), pepA (P78735). Source: Penicillopepsin-JT2, a recombinant enzyme from Penicillium janthinellum and the contribution of a hydrogen bond in subsite S3 to k(cat) (PMID 10850809).
  N-Acetyl-Ala-Lys-p-nitrophenylalanyl-amide + H2O => p-Nitrophenylalanylamide + N-Acetyl-Ala-Lys
  H2O + N-Acetyl-Ala-Lys-p-nitrophenylalanyl-amide => p-Nitrophenylalanylamide + N-Acetyl-Ala-Lys
  values for wildtype, pH 5.0, 24.95 °C: Km(N-Acetyl-Ala-Lys-p-nitrophenylalanyl-amide) 0.0004 M, kcat(N-Acetyl-Ala-Lys-p-nitrophenylalanyl-amide) 0.003 s^-1
  values for mutant T219S, pH 5.0, 24.95 °C: Km(N-Acetyl-Ala-Lys-p-nitrophenylalanyl-amide) 0.00042 M, kcat(N-Acetyl-Ala-Lys-p-nitrophenylalanyl-amide) 0.003 s^-1
  values for mutant T219V, pH 5.0, 24.95 °C: Km(N-Acetyl-Ala-Lys-p-nitrophenylalanyl-amide) 0.0006 M, kcat(N-Acetyl-Ala-Lys-p-nitrophenylalanyl-amide) 0.0054 s^-1
  values for mutant T219G, pH 5.0, 24.95 °C: Km(N-Acetyl-Ala-Lys-p-nitrophenylalanyl-amide) 0.00054 M, kcat(N-Acetyl-Ala-Lys-p-nitrophenylalanyl-amide) 0.003 s^-1
  values for mutant T219A, pH 5.0, 24.95 °C: Km(N-Acetyl-Ala-Lys-p-nitrophenylalanyl-amide) 0.00075 M, kcat(N-Acetyl-Ala-Lys-p-nitrophenylalanyl-amide) 0.005 s^-1